MNXR164660: reaction in the MetaNetX namespace

Reaction: (7R)-7-Hydroxyluteothin = Dehydrodeoxyaureothin + H2O
Mass and charge balanced.
Compounds:
- (7R)-7-Hydroxyluteothin (MNXM814735; keggC:C22080), C22H25NO6, charge 0, SMILES COC1=C(C)C(=O)C(C)=C([C@H](O)C/C(C)=C/C(C)=C/C2=CC=C([N+](=O)[O-])C=C2)O1
- Dehydrodeoxyaureothin (MNXM819229; chebi:202218), C22H23NO5, charge 0, SMILES COC1=C(C)C(=O)C(C)=C(/C=C/C(C)=C/C(C)=C/C2=CC=C([N+](=O)[O-])C=C2)O1
- H2O (WATER; mnx:WATER), H2O, charge 0, SMILES [H]O[H]

The same reaction in each source database:
- MetaCyc RXN-20213: (7R)-7-hydroxyluteothin => dehydroluteothin + H2O
